A drug

[Properties]
- Formula: C6H6AsNO5
- Exact mass: 246.9462
- Mol weight: 247.04

[Efficacy]
- Antiprotozoal (Histomonas)

Name of this drug: Nitarsone (USAN/INN)
KEGG drug D05175

[Cross-references]
- CAS: 98-72-6
- PubChem: 47206899
- ChEBI: 62629
- J-GLOBAL: J4.957C
